Relations of Homo sapiens MCF2 in Comparative Toxicogenomics Database, through Pathway Commons
Pathway Commons computed the links between genes from records about chemicals. Many just mean that two genes share a chemical or a treatment in the cited papers.

MCF2 is affected by (+)-catechin [PMID 24763279]; 1-chloro-2,4-dinitrobenzene; 2,3,7,8-tetrachlorodibenzodioxine [PMID 20106945, 26159488]; 2-palmitoylglycerol [PMID 37199045]; 5-fluorouracil [PMID 24737281]; 8-Br-cAMP [PMID 22079614]; Arsenic [PMID 25304211]; CGP 52608 [PMID 28238834]; O-methyleugenol [PMID 32234424]; aflatoxin B1 [PMID 22100608, 27153756, 32234424]; amiodarone [PMID 19774075]; benzo[a]pyrene [PMID 27901495]; cadmium dichloride [PMID 12634122]; cyclosporin A [PMID 20106945]; dichromium trioxide [PMID 12634122]; endosulfan [PMID 26159488]; lead diacetate [PMID 12634122]; perfluorononanoic acid [PMID 32588087]; sodium arsenite [PMID 12016162, 12634122, 29301061]; troglitazone [PMID 25572481].
MCF2 is in a complex with RORA.